Neuraminidase (gene NA, UniProt Q2RFA3, HMDBP14245)

Organism: Influenza A virus (A/Memphis/110/1976(H3N2))
EC: 3.2.1.18
Specific function: Catalyzes the removal of terminal sialic acid residues from viral and cellular glycoconjugates. Cleaves off the terminal sialic acids on the glycosylated HA during virus budding to facilitate virus release. Additionally helps virus spread through the circulation by further removing sialic acids from the cell surface. These cleavages prevent self-aggregation and ensure the efficient spread of the progeny virus from cell to cell. Otherwise, infection would be limited to one round of replication. Described as a receptor-destroying enzyme because it cleaves a terminal sialic acid from the cellular receptors. May facilitate viral invasion of the upper airways by cleaving the sialic acid moieties on the mucin of the airway epithelial cells. Likely to plays a role in the budding process through its association with lipid rafts during intracellular transport. May additionally display a raft-association independent effect on budding. Plays a role in the determination of host range restriction on replication and virulence. Sialidase activity in late endosome/lysosome traffic seems to enhance virus replication.
Domains: Neur (PF00064)

Gene Ontology
Biological process: carbohydrate metabolic process; viral budding from plasma membrane
Cellular component: host cell plasma membrane; integral to membrane; virion membrane
Molecular function: exo-alpha-(2->8)-sialidase activity; exo-alpha-(2->6)-sialidase activity; exo-alpha-(2->3)-sialidase activity; metal ion binding

References
PMID 16192481, PMID 15567494, PMID 15744059